A drug group

Class:
* Cardiovascular agent
* DG01466  Adrenergic receptor antagonist
* DG01464  beta-Adrenergic receptor antagonist (Beta blocker)
* DG01461  beta1-Adrenergic receptor antagonist
* DG01653  Antiarrhythmics
* DG01806  Class II antiarrhythmic agent

The drug group described above: Landiolol
KEGG drug group DG03235

Members:
* D12410  Landiolol (USAN/INN)
* D01847  Landiolol hydrochloride (JAN/USAN)  <JP/US>

Comment:
* ATC code: C07AB14
